MNXR205636: reaction in the MetaNetX namespace

Reaction: 2 5-(3-Pyridyl)-2-hydroxytetrahydrofuran (MNXM10286) + O2 (MNXM735438) = 2 gamma-Hydroxy-3-pyridinebutanoate (MNXM6881)
Mass and charge balanced.

The same reaction in each source database:
- VMH HMR_7074: O2 + 2 5-(3-Pyridyl)-2-Hydroxytetrahydrofuran => 2 h + 2 4-Hydroxy-4-(3-pyridyl)-butanoic acid
